Caption: TRI tropine-forming reductase or tropinone reductase I, TRII pseudotropine-forming reductase or tropinone reductase II, LS littorine synthase, TS tigloidine synthase, the key finding of this study. The 3β-tropane alkaloid biosynthetic pathway is marked in blue, and the 3α-tropane alkaloid biosynthetic pathway is marked in green. P450-5021, 3β-tigloyloxytropane demethylase. P450-116623, tigloyl norpseudotropine hydroxylase
Paper: Discovering a mitochondrion-localized BAHD acyltransferase involved in calystegine biosynthesis and engineering the production of 3β-tigloyloxytropane. Junlan Zeng, et al. Nat Commun. 2024;15(NA). PMC11058270, F1
Pathway figure: Proposed pathway for the biosynthesis of tropanol-derived alkaloids
